# Interleukin-25 receptor-ligand complex
Organism: Homo sapiens
Complex Portal accession: CPX-9204
Also called: IL-17 signalosome; Interleukin-17E ligand receptor complex; IL17E-IL17RA-IL17RB-TRAF3IP2 complex; IL25-IL17RA-IL17RB-ACT1 complex

Pro-inflammatory cytokine receptor which plays a key role in both adaptive and innate immunity. TRAF3IP2 polyubiquitinates TRAF6 (Q9Y4K3) leading to the recruitment of downstream molecules and the activation of NF-KB and the mitogen-activated protein kinase (MAPK) pathways. Expressed by CD4+ type 17 helper cells and Tc17 cells, IL17 is also produced by several innate immune cells. IL25 binds only to IL17RB but requires the IL17RA:IL17RB receptor complex to mediate its effects. Unrestrained IL17 signalling is associated with autoimmune diseases and cancer progression, but it is also crucial for protection from fungal and bacterial infections, including the commensal Candida albicans and Klebsiella pneumoniae. Both IL25 and IL17B promote IL33-driven (O95760) type 2 immune responses, but perform contradictory roles in colitis; IL25 is pathogenic and IL17B is protective. IL17B is thought to inhibit IL25 binding to IL17RA:IL17RB expressed on epithelial cells thereby limiting IL25 induced IL6 (P05231) production by colonic epithelial cells.

Properties: Complex consists of a IL25-IL17RB homodimeric core flanked by two copies of IL17RA. IL17RA acts as a co-receptor and does not directly interact with IL-25; the fibronectin type-III domain (D1) of IL17RA interacts exclusively with the fibronectin type-III domain (D1) domain of IL17RB at their membrane-distal tips through highly complementary surfaces. Binding of IL25 to IL17RB is thought to enhance formation of the IL25-IL17RB-IL17RA complex via a tip-to-tip interface. Signalling is initiated through binding to the TRAF3IP2 adaptor molecule via the SEFIR domain present in those proteins. The exact stoichiometry of the TRAF3IP2 association is not known.

Gene Ontology: regulation of keratinocyte proliferation (GO:0010837); plasma membrane (GO:0005886); interleukin-17 receptor activity (GO:0030368); protein K63-linked ubiquitination (GO:0070534); interleukin-17-mediated signaling pathway (GO:0097400); mitogen-activated protein kinase p38 binding (GO:0048273)

Components:
- TRAF3IP2 (E3 ubiquitin ligase TRAF3IP2, UniProt O43734)
- IL17RA (Interleukin-17 receptor A, UniProt Q96F46), 2 copies
- IL25 (Interleukin-25, UniProt Q9H293), 2 copies
- IL17RB (Interleukin-17 receptor B, UniProt Q9NRM6), 2 copies

Disease: Chronic mucocutaneous candidiasis [CMC, MONDO:0015279, MONDO:0014642]. Rare mutations in IL-17 signalling genes (IL17RA, IL17RC, ACT1) are associated with CMC.; Inflammatory bowel disease [EFO:0003767]: A spectrum of small and large bowel inflammatory diseases of unknown etiology. It includes Crohn's disease, ulcerative colitis, and colitis of indeterminate type. IL-17RB and IL-25 are associated with an increased risk of ulcerative colitis.; Psoriasis [EFO:0000676]: A common genetically determined autoimmune condition characterized by red, well-delineated plaques with silvery scales that are usually on the extensor surfaces and scalp. They can occasionally present with these manifestations: pustules; erythema and scaling in intertriginous areas, and erythroderma, that are often distributed on extensor surfaces and scalp.
EC: 2.3.2.27
Reactome: R-HSA-448378
PDB structures: 7UWL, 7UWK, 7UWJ
EMDB maps: EMD-26835, EMD-26834, EMD-26833
hu.MAP: huMAP3_06527.1
Evidence: biological system reconstruction evidence based on inference from background scientific knowledge used in manual assertion (ECO:0005547)
References: PMID 28254169, PMID 31745337, PMID 30738055, PMID 38045694, PMID 33485651, PMID 35863378